A biochemical reaction

Equation
Chlorophyll a + 2 H+ <=> Pheophytin a + Magnesium cation

Compounds
- H+ (C00080, H)
- Magnesium cation (C00305, Mg)
- Chlorophyll a (C05306, C55H72MgN4O5)
- Pheophytin a (C05797, C55H74N4O5)

Substrate-product pairs
- Chlorophyll a / Pheophytin a (RC01012)

Pathways
- Porphyrin metabolism (map00860)
- Biosynthesis of secondary metabolites (map01110)

This reaction is chlorophyll-a magnesium-lyase (pheophytin-a-forming).
KEGG reaction R08584

Enzymes
- magnesium dechelatase (EC 4.99.1.10)

Orthologs
- magnesium dechelatase (SGR, SGRL, K22013): Arabidopsis AT1G44000, AT4G11910, AT4G11911, NYE1

Cross-references
- RHEA: 52791
